MNXR136651: trehalose-dimycolate-synthesis

Reaction: M_trehalose_methoxy_mycolate__1_cyclopropanated_ring (MNXM12175) + M_trehalose_mycolate___2_cyclopropanated_rings (MNXM6323) = alpha,alpha-trehalose (MNXM1364185) + Trehalose dimycolate (alpha mycolate + methoxymycolate) (MNXM3107)
Not balanced or not checked.
Compounds:
- M_trehalose_methoxy_mycolate__1_cyclopropanated_ring (MNXM12175; seedM:cpd16254)
- M_trehalose_mycolate___2_cyclopropanated_rings (MNXM6323; seedM:cpd16252)
- alpha,alpha-trehalose (MNXM1364185; chebi:16551), C12H22O11, charge 0, SMILES OC[C@H]1O[C@H](O[C@H]2O[C@H](CO)[C@@H](O)[C@H](O)[C@H]2O)[C@H](O)[C@@H](O)[C@@H]1O
- Trehalose dimycolate (alpha mycolate + methoxymycolate) (MNXM3107; biggM:tdm4)

The same reaction in each source database:
- ModelSEED rxn11375 (trehalose-dimycolate-synthesis; TDMS2; trehalose_dimycolate_synthesis): M_trehalose_mycolate___2_cyclopropanated_rings + M_trehalose_methoxy_mycolate__1_cyclopropanated_ring = TRHL + trehalose dimycolate (alpha mycolate+methoxymycolate)
